Pathway: L-isoleucine biosynthesis
Organism: Burkholderia vietnamiensis (strain G4 / LMG 22486) (Burkholderia cepacia (strain R1808))

Class: Amino-acid biosynthesis

Sub-pathway: L-isoleucine from 2-oxobutanoate
Step 2 of 4: Ketol-acid reductoisomerase (NADP(+)), gene ilvC (Bcep1808_2347), UniProt A4JGE3, EC 1.1.1.86
  (2R)-2,3-dihydroxy-3-methylbutanoate + NADP(+) = (2S)-2-acetolactate + NADPH + H(+) [RHEA:22068]
  (2R,3R)-2,3-dihydroxy-3-methylpentanoate + NADP(+) = (S)-2-ethyl-2-hydroxy-3-oxobutanoate + NADPH + H(+) [RHEA:13493]
  Cofactors: Mg(2+)
  Evidence for the pathway: by sequence model
Step 3 of 4: Dihydroxy-acid dehydratase, gene ilvD (Bcep1808_4698), UniProt A4JN03, EC 4.2.1.9
  (2R)-2,3-dihydroxy-3-methylbutanoate => 3-methyl-2-oxobutanoate + H2O [RHEA:24809]
  (2R,3R)-2,3-dihydroxy-3-methylpentanoate => (S)-3-methyl-2-oxopentanoate + H2O [RHEA:27694]
  Cofactors: [2Fe-2S] cluster, Mg(2+)
  Evidence for the pathway: by sequence model
